Organism: Homo sapiens

Complexes listed under this subunit:
1. HT_DM_Cluster463: [this subunit], HPD, B4GALT7 [Compleat; PMID 22036573]

Subunit: B4GALT5